Pathway figure: Drug treatments and behavioural tests schedule
Paper: Bromelain reduced pro-inflammatory mediators as a common pathway that mediate antinociceptive and anti-anxiety effects in sciatic nerve ligated Wistar rats. Ahmed O. Bakare, et al. Sci Rep. 2021;11:289. PMC7801445, F1

Caption: Schematic representation of drug treatments and behavioural tests schedule. (A) Post-treatment schedule. (B) Pre-treatment schedule.
